Organism: Nocardia farcinica (strain IFM 10152)

Sub-pathway: L-isoleucine from 2-oxobutanoate
Step 2 of 4: Ketol-acid reductoisomerase (NADP(+)), gene ilvC (NFA_42300), UniProt Q5YRW2, EC 1.1.1.86
  (2R)-2,3-dihydroxy-3-methylbutanoate + NADP(+) = (2S)-2-acetolactate + NADPH + H(+) [RHEA:22068]
  (2R,3R)-2,3-dihydroxy-3-methylpentanoate + NADP(+) = (S)-2-ethyl-2-hydroxy-3-oxobutanoate + NADPH + H(+) [RHEA:13493]
  Cofactors: Mg(2+)
  Function: Involved in the biosynthesis of branched-chain amino acids (BCAA). Catalyzes an alkyl-migration followed by a ketol-acid reduction of (S)-2-acetolactate (S2AL) to yield (R)-2,3-dihydroxy-isovalerate. In the isomerase reaction, S2AL is rearranged via a Mg-dependent methyl migration to produce 3-hydroxy-3-methyl-2-ketobutyrate (HMKB). In the reductase reaction, this 2-ketoacid undergoes a metal-dependent reduction by NADPH to yield (R)-2,3-dihydroxy-isovalerate.
  Evidence for the pathway: by sequence model
Step 3 of 4: Dihydroxy-acid dehydratase 1, gene ilvD1 (NFA_11740), UniProt Q5Z0M2, EC 4.2.1.9
  (2R)-2,3-dihydroxy-3-methylbutanoate => 3-methyl-2-oxobutanoate + H2O [RHEA:24809]
  (2R,3R)-2,3-dihydroxy-3-methylpentanoate => (S)-3-methyl-2-oxopentanoate + H2O [RHEA:27694]
  Cofactors: [2Fe-2S] cluster, Mg(2+)
  Function: Functions in the biosynthesis of branched-chain amino acids. Catalyzes the dehydration of (2R,3R)-2,3-dihydroxy-3-methylpentanoate (2,3-dihydroxy-3-methylvalerate) into 2-oxo-3-methylpentanoate (2-oxo-3-methylvalerate) and of (2R)-2,3-dihydroxy-3-methylbutanoate (2,3-dihydroxyisovalerate) into 2-oxo-3-methylbutanoate (2-oxoisovalerate), the penultimate precursor to L-isoleucine and L-valine, respectively.
  Evidence for the pathway: by sequence model
Step 3 of 4: Dihydroxy-acid dehydratase 2, gene ilvD2 (NFA_23830), UniProt Q5YX61, EC 4.2.1.9
  (2R)-2,3-dihydroxy-3-methylbutanoate => 3-methyl-2-oxobutanoate + H2O [RHEA:24809]
  (2R,3R)-2,3-dihydroxy-3-methylpentanoate => (S)-3-methyl-2-oxopentanoate + H2O [RHEA:27694]
  Cofactors: [2Fe-2S] cluster, Mg(2+)
  Function: Functions in the biosynthesis of branched-chain amino acids. Catalyzes the dehydration of (2R,3R)-2,3-dihydroxy-3-methylpentanoate (2,3-dihydroxy-3-methylvalerate) into 2-oxo-3-methylpentanoate (2-oxo-3-methylvalerate) and of (2R)-2,3-dihydroxy-3-methylbutanoate (2,3-dihydroxyisovalerate) into 2-oxo-3-methylbutanoate (2-oxoisovalerate), the penultimate precursor to L-isoleucine and L-valine, respectively.
  Evidence for the pathway: by sequence model
Step 3 of 4: Dihydroxy-acid dehydratase 3, gene ilvD3 (NFA_42340), UniProt Q5YRV8, EC 4.2.1.9
  (2R)-2,3-dihydroxy-3-methylbutanoate => 3-methyl-2-oxobutanoate + H2O [RHEA:24809]
  (2R,3R)-2,3-dihydroxy-3-methylpentanoate => (S)-3-methyl-2-oxopentanoate + H2O [RHEA:27694]
  Cofactors: [2Fe-2S] cluster, Mg(2+)
  Function: Functions in the biosynthesis of branched-chain amino acids. Catalyzes the dehydration of (2R,3R)-2,3-dihydroxy-3-methylpentanoate (2,3-dihydroxy-3-methylvalerate) into 2-oxo-3-methylpentanoate (2-oxo-3-methylvalerate) and of (2R)-2,3-dihydroxy-3-methylbutanoate (2,3-dihydroxyisovalerate) into 2-oxo-3-methylbutanoate (2-oxoisovalerate), the penultimate precursor to L-isoleucine and L-valine, respectively.
  Evidence for the pathway: by sequence model

Pathway: L-isoleucine biosynthesis (amino-acid biosynthesis) in Nocardia farcinica (strain IFM 10152).
